cg1831 regulon
Corynebacterium glutamicum ATCC 13032, Abasy Atlas

Repressed targets (4):
- cg1834, ABC-type cobalamin/Fe3+-siderophores transport system, ATPase component: weak evidence
- cg1832, ABC-type cobalamin/Fe3+-siderophores transport system, permease component: weak evidence
- cg1833, ABC-type cobalamin/Fe3+-siderophores transport system, component: weak evidence
- cg1831, transcription regulator ArsR: weak evidence
